Estrone
KEGG drug group DG00464

## Class
Hormonal agent
DG01986  Estrogen
DG01584  Estrogen receptor agonist
Metabolizing enzyme substrate
DG01633  CYP3A/CYP3A4 substrate
DG02913  CYP3A4 substrate

## Members
D00067  Estrone (JAN/USP/INN)
D00312  Estrone sodium sulfate
D00948  Estropipate (USP)

## Comment
ATC code: G03CA07 G03CC04
